# C1x-C2x:*-*:C1y+N1x-C1y+N2x; N1x-N2x:*-*:C1x+C1y-C2x+C1y
KEGG reaction class RC00054 (atom-type changes at the reaction centre, the different atoms and the matched atoms)

Substrate-product pairs
- Hydroxyproline / L-1-Pyrroline-3-hydroxy-5-carboxylate

Reactions
- Hydroxyproline + NAD+ <=> L-1-Pyrroline-3-hydroxy-5-carboxylate + NADH + H+ (R03291)
- Hydroxyproline + NADP+ <=> L-1-Pyrroline-3-hydroxy-5-carboxylate + NADPH + H+ (R03293)
- Hydroxyproline + Quinone <=> L-1-Pyrroline-3-hydroxy-5-carboxylate + Hydroquinone (R03295)

Pathways
- Arginine and proline metabolism (rn00330)
- Metabolic pathways (rn01100)

Orthologs
- pyrroline-5-carboxylate reductase [EC:1.5.1.2] (K00286)
- hydroxyproline dehydrogenase [EC:1.5.5.3] (K11394)
